Overexpression of DGAT2 Stimulates Lipid Droplet Formation and Triacylglycerol Accumulation in Bovine Satellite Cells
Overexpression of DGAT2 Stimulates Lipid Droplet Formation and Triacylglycerol Accumulation in Bovine Satellite Cells. Jun-Fang Zhang, et al. Animals (Basel). 2022 Jul;12(14):1847. PMC9312262, F9a

KEGG enrichment analysis of differentially expressed genes (DEGs) after overexpression of DGAT2. (A) KEGG enrichment factor map. (B) KEGG functional annotation of DEGs involved in the PPAR signaling pathway. (C) KEGG functional annotation of DEGs involved in the glycerophospholipid metabolic pathway. (D) KEGG functional annotation of DEGs involved in the biosynthetic pathway of unsaturated fatty acids. Red rectangles indicate DEGs significantly upregulated (log fold change > 1, false discovery rate (FDR) < 0.001); green rectangles indicate DEGs significantly downregulated (log fold change > 1, FDR < 0.001) in BSCs infected with Ad-DGAT2 compared with control Ad-NC.

Automatic matches of the figure's words to Homo sapiens gene names (unchecked): PPARA, PPARD, PPARG, COL9A1, COL9A2, COL9A3, COMP, SCN8A, CCNC, CDK8, CDK19, MED1, MED29, MED27, MED4, MED24, MED6, MED7, MED8, MED9, MED10, MED11, MED12, MED12L, MED13, MED13L, MED14, MED15, MED16, MED17, MED18, MED19, MED20, MED21, MED22, MED23, MED25, MED26, MED28, MED30, MED31, MS4A2, PHF11, LPO, SYNPR, ITK, SLC22A3, AGRP, ARTN
